Source: MetaCyc pathway diagram

Processes:
1. spermidine + 3 4-coumaroyl-CoA => tricoumaroyl spermidine + 3 coenzyme A + 3 H+
   catalysed by: At2G19070
2. 3 O2 + 3 A(H2) + tricoumaroyl spermidine => 3 A + tricaffeoyl spermidine + 3 H2O
   catalysed by: CYP98A8
3. 3 trans-caffeoyl-CoA + spermidine => tricaffeoyl spermidine + 3 H+ + 3 coenzyme A
   catalysed by: At2G19070
4. 3 SAM + tricaffeoyl spermidine => triferuloyl spermidine + 3 H+ + 3 SAH
   catalysed by: caffeoyl-CoA O-methyltransferase [multifunctional]
5. 3 feruloyl-CoA + spermidine => 3 H+ + 3 coenzyme A + triferuloyl spermidine
   catalysed by: At2G19070
6. triferuloyl spermidine + 3 A(H2) + 3 O2 => trihydroxyferuloyl spermidine + 3 A + 3 H2O
   catalysed by: CYP98A8
7. trihydroxyferuloyl spermidine + SAM => SAH + H+ + dihydroxyferuloyl-sinapoyl spermidine
   catalysed by: caffeoyl-CoA O-methyltransferase [multifunctional]

The pathway described above is: spermidine hydroxycinnamic acid conjugates biosynthesis

Identifier: PWY-6442
